Protein: Cdc25a (cell division cycle 25A)
Organism: Mus musculus
Source: PhosphoSitePlus regulatory sites
Protein type: EC 3.1.3.48; Motility/polarity/chemotaxis; PHOSPHATASE; Protein phosphatase, dual-specificity
UniProt: P48964

Modified sites with a known effect (2):
- S75 phosphorylation: SSLQRMGsSESTDSG | function: protein degradation | process: cell cycle regulation; apoptosis, altered | PMID 15928203
- S123 phosphorylation: PALKRSHsDSLDHDT | domain M-inducer_phosp | function: protein degradation; intracellular localization | process: cell cycle regulation; apoptosis, altered; cytoskeletal reorganization | note: centrosome amplification  and colocalization with Cdc25A in S122A  mutant cells | PMID 15928203; 18936171
